A KEGG ortholog group

[Reactions catalysed]
* Prostaglandin H2 <=> Prostaglandin E2 (R02265)

[Pathways]
* Arachidonic acid metabolism (map00590)
* Metabolic pathways (map01100)

[Diseases]
* Penile cancer (H00025)

[Functional classification]
* Enzymes > 5. Isomerases > 5.3  Intramolecular oxidoreductases > 5.3.99  Other intramolecular oxidoreductases > 5.3.99.3  prostaglandin-E synthase

This ortholog is microsomal prostaglandin-E synthase 2.
KEGG ortholog K05309
Symbol: PTGES2
EC: 5.3.99.3

[Genes in model organisms]
* Homo sapiens (human): PTGES2
* Mus musculus (house mouse): Ptges2
* Drosophila melanogaster (fruit fly): Su(P)
* Caenorhabditis elegans (nematode): pges-2
* Arabidopsis thaliana (thale cress): AT5G42150
* Rattus norvegicus (rat): Ptges2
* Danio rerio (zebrafish): ptges2
* Oryza sativa japonica (Japanese rice): 136356122, 4335293

[Cross-references]
* GO: 0050220

[References]
* Watanabe K et al. Essential 110Cys in active site of membrane-associated prostaglandin E synthase-2. Biochem Biophys Res Commun 306:577-81 (2003) doi:10.1016/S0006-291X(03)01025-8
